MNXR154362: Acyl-CoA oxidase (22:6(4Z,7Z,10Z,13Z,16Z,19Z))

Reaction: (2E,4Z,7Z,10Z,13Z,16Z,19Z)-docosaheptaenoyl-CoA + FADH2 = (4Z,7Z,10Z,13Z,16Z,19Z)-docosahexaenoyl-CoA + FAD
Not balanced or not checked.
Compounds:
- (2E,4Z,7Z,10Z,13Z,16Z,19Z)-docosaheptaenoyl-CoA (MNXM1092804; biggM:dcos24710131619coa)
- FADH2 (MNXM1105762; chebi:58307), C27H33N9O15P2, charge -2, SMILES CC1=CC2=C(C=C1C)N(C[C@H](O)[C@H](O)[C@H](O)COP(=O)([O-])OP(=O)([O-])OC[C@H]1O[C@@H](N3C=NC4=C3N=CN=C4N)[C@H](O)[C@@H]1O)C1=C(N2)C(=O)NC(=O)N1
- (4Z,7Z,10Z,13Z,16Z,19Z)-docosahexaenoyl-CoA (MNXM1104405; chebi:74298), C43H62N7O17P3S, charge -4, SMILES CC/C=C\C/C=C\C/C=C\C/C=C\C/C=C\C/C=C\CCC(=O)SCCNC(=O)CCNC(=O)[C@H](O)C(C)(C)COP(=O)([O-])OP(=O)([O-])OC[C@H]1O[C@@H](N2C=NC3=C2N=CN=C3N)[C@H](O)[C@@H]1OP(=O)([O-])[O-]
- FAD (MNXM1364149; chebi:57692), C27H33N9O15P2, charge 0, SMILES CC1=CC2=C(C=C1C)N(C[C@H](O)[C@H](O)[C@H](O)COP(=O)(O)OP(=O)(O)OC[C@H]1O[C@@H](N3C=NC4=C3N=CN=C4N)[C@H](O)[C@@H]1O)C1=NC(=O)NC(=O)C1=N2

The same reaction in each source database:
- BiGG ACOAOX226_4Z7Z10Z13Z16Z19Z_x (Acyl-CoA oxidase (22:6(4Z,7Z,10Z,13Z,16Z,19Z))): Flavin adenine dinucleotide reduced + (2E,4Z,7Z,10Z,13Z,16Z,19Z)-docosaheptaenoyl-CoA = Cervonyl coenzyme A + Flavin adenine dinucleotide oxidized
